Relations of Homo sapiens CALU in PhosphoSitePlus, through Pathway Commons

CALU has its phosphorylation controlled by CSNK2A1 [PMID 24136234]; PLK2 [PMID 18691976, 19362540, 20068231, 20071362, 21406692, 21712546 and 16 more]; PLK3 [PMID 18691976, 19362540, 20068231, 20071362, 21406692, 21712546 and 17 more].